Curated chemical-gene interactions, Comparative Toxicogenomics Database
Organism: Mus musculus

The compound results in decreased phosphorylation of protein:
- Akt1, Cdk4, Mapk1, Mapk3, Raf1, Rb1 (PMID 21195724)

The compound results in decreased expression of protein:
- Cd69, Il2ra (PMID 21195724)
- Cdh1 (PMID 24768708)

The compound results in increased expression of mRNA:
- Il17f, Il25, Il6 (PMID 24768708)

The compound results in increased expression of protein:
- Ddit3 (PMID 24768708)
- Twist1 (PMID 30171258)

The compound results in decreased secretion of protein:
- Ifng, Il2 (PMID 21195724)

The compound results in increased secretion of protein:
- Il6 (PMID 24768708)

Interactions in context:
- [TWIST1 protein results in decreased susceptibility to the compound] which results in decreased cleavage of CASP3 protein (PMID 30171258)
- the compound inhibits the reaction [Alprenolol results in increased phosphorylation of MAPK1 protein] (PMID 18787115)
- the compound inhibits the reaction [Carvedilol results in increased phosphorylation of MAPK1 protein] (PMID 18787115)
- the compound inhibits the reaction [Alprenolol results in increased phosphorylation of MAPK3 protein] (PMID 18787115)
- the compound inhibits the reaction [Carvedilol results in increased phosphorylation of MAPK3 protein] (PMID 18787115)
- the compound inhibits the reaction [Acrolein results in increased expression of MMP14 mRNA] (PMID 19661247)
- the compound inhibits the reaction [Acrolein results in increased expression of MUC5AC mRNA] (PMID 18006877, 19661247)
- TWIST1 protein results in decreased susceptibility to the compound (PMID 30171258)

Compound: Erlotinib Hydrochloride (MeSH D000069347)
